Kinase or kinase group: CDK7 (cyclin dependent kinase 7)
Species: Mus musculus
Database: Phospho.ELM

Substrates and sites (1):
- Cdk4 (cyclin dependent kinase 4): T172 ARIYSYQMALTPVVVTLWYRA; PMID 8139570
